Organism: Homo sapiens

Regulation collected from pathway and interaction resources:
1. LAG3 (Lymphocyte activation gene 3 protein) inhibits [this complex] [SIGNOR; PMID 35413245]

Target: CHEBI:166824+CHEBI:53000+HLA-DOB+HLA-DQA2
Identifier: complex of CHEBI:166824_CHEBI:53000_P01906_P13765